ZNF248 (Homo sapiens): relations recorded in Comparative Toxicogenomics Database
Pathway Commons computed the links between genes from records about chemicals. Many just mean that two genes share a chemical or a treatment in the cited papers.

ZNF248 has its expression controlled by INS [PMID 28628672].
ZNF248 is affected by 2,3,7,8-tetrachlorodibenzodioxine [PMID 20106945, 21632981]; 2-methylcholine [PMID 21179406]; 3-isobutyl-1-methyl-7H-xanthine [PMID 28628672]; 4,4'-sulfonyldiphenol [PMID 28628672]; Arsenic [PMID 25304211]; Lactic Acid [PMID 30851411]; N(alpha)-methyl-L-tryptophan [PMID 31054353]; acrylamide [PMID 32763439]; aristolochic acid A [PMID 33212167]; bisphenol A [PMID 28628672]; bisphenol F [PMID 28628672]; butanal [PMID 26079696]; cisplatin [PMID 27392435]; cyclosporin A [PMID 25562108]; dexamethasone [PMID 28628672]; geraniol [PMID 27683099]; indometacin [PMID 28628672]; leflunomide [PMID 28988120]; pentanal [PMID 26079696]; quercetin [PMID 21632981]; valproic acid [PMID 29154799].